A biosynthetic gene cluster
Organism: Allantophomopsis lycopodina (NCBI taxon 334518)
Biosynthetic class: NRPS, Type I
Locus: PQ256815.1. Evidence linking the locus to the compound: Heterologous expression [doi:10.1021/acs.jnatprod.5c00197]
Annotation: completeness unknown, quality questionable.

References: doi:10.1021/acs.jnatprod.5c00197

This cluster makes Allantofuranone, Terferol, Deoxypolyporic Acid, Polyporic Acid (MIBiG BGC0003259).

Compounds
Allantofuranone: C19H16O5, 324.0998 Da; SMILES COC1(CC(=O)c2ccccc2)OC(=O)C(=C1c1ccccc1)O; structure evidence: NMR [doi:10.1021/acs.jnatprod.5c00197]; Mass spectrometry [doi:10.1021/acs.jnatprod.5c00197]; database ids pubchem:42604569
Terferol: C19H16O3, 292.1099 Da; SMILES OC1=C(O)C(C2=CC=CC=C2)=CC(OC)=C1C3=CC=CC=C3; structure evidence: NMR [doi:10.1021/acs.jnatprod.5c00197]; Mass spectrometry [doi:10.1021/acs.jnatprod.5c00197]; database ids pubchem:167947
Deoxypolyporic Acid: C18H12O3, 276.0786 Da; SMILES OC1=C(C2=CC=CC=C2)C(C=C(C3=CC=CC=C3)C1=O)=O; structure evidence: NMR [doi:10.1021/acs.jnatprod.5c00197]; Mass spectrometry [doi:10.1021/acs.jnatprod.5c00197]; database ids pubchem:85801055
Polyporic Acid: C18H12O4, 292.0736 Da; SMILES OC1=C(C2=CC=CC=C2)C(C(O)=C(C3=CC=CC=C3)C1=O)=O; structure evidence: NMR [doi:10.1021/acs.jnatprod.5c00197]; Mass spectrometry [doi:10.1021/acs.jnatprod.5c00197]; database ids pubchem:11056